Type: protein
Organism: Homo sapiens

Curated causal relations that act on it:
1. NR3C1 (Glucocorticoid receptor) up-regulates the quantity of [this protein] by transcriptional regulation.
  Evidence (PMID 25585690; Homo sapiens): We show that glucocorticoids and non-typeable Haemophilus influenzae synergistically upregulate IRAK-M expression via mutually and synergistically enhancing p65 and glucocorticoid receptor binding to the IRAK-M promoter

Regulated entity: IRAK3
Identifier: Q9Y616
Protein name: Interleukin-1 receptor-associated kinase 3